D-Lyxose (cpd00368) in ModelSEED biochemistry

formula C5H10O5, charge 0, mass 150.0; SMILES OC1OC[C@@H](O)[C@H](O)[C@@H]1O; InChIKey SRBFZHDQGSBBOR-AGQMPKSLSA-N

Synonyms: aldehydo-D-lyxose; D-Lyx; D-lyxo-pentose; D-lyxopyranose; WURCS=2.0/1,1,0/[o112h]/1/

KEGG C00476; MetaCyc CPD-24948, D-LYXOSE, D-Lyxopyranose; ChEBI 16789

Formed in:
- D-Lyxulose <=> D-Lyxose (rxn01386, EC 5.3.1.15)
- H2O [inside] + ATP [inside] + D-Lyxose [outside] => ADP [inside] + Phosphate [inside] + H+ [inside] + D-Lyxose [inside] (rxn18468, EC 3.6.3.17)
- D-Lyxose [outside] <=> D-Lyxose [inside] (rxn29481)
- H+ [outside] + D-Lyxose [outside] <=> H+ [inside] + D-Lyxose [inside] (rxn29654)